A KEGG ortholog group

Pathways:
Ras signaling pathway (map04014)
Chemokine signaling pathway (map04062)
Hormone signaling (map04081)
Neuroactive ligand signaling (map04082)
PI3K-Akt signaling pathway (map04151)
Apelin signaling pathway (map04371)
Circadian entrainment (map04713)
Retrograde endocannabinoid signaling (map04723)
Glutamatergic synapse (map04724)
Cholinergic synapse (map04725)
Serotonergic synapse (map04726)
GABAergic synapse (map04727)
Dopaminergic synapse (map04728)
map04900 (map04900)
Relaxin signaling pathway (map04926)
Morphine addiction (map05032)
Alcoholism (map05034)
Human cytomegalovirus infection (map05163)
Kaposi sarcoma-associated herpesvirus infection (map05167)
Human immunodeficiency virus 1 infection (map05170)
Pathways in cancer (map05200)

Functional classification:
KEGG Orthology (KO) > Brite Hierarchies > Protein families: signaling and cellular processes > GTP-binding proteins
GTP-binding proteins > Heterotrimeric G-proteins > Gamma Subunits > Gamma [OT]

This ortholog is guanine nucleotide-binding protein G(I)/G(S)/G(O) subunit gamma-3.
KEGG ortholog K04540
Symbol: GNG3

Genes in model organisms:
Homo sapiens (human): GNG3
Mus musculus (house mouse): Gng3
Rattus norvegicus (rat): Gng3
Danio rerio (zebrafish): gng3

References:
Williams CJ et al. G protein gene expression during mouse oocyte growth and maturation, and preimplantation embryo development. PMID:8858601
